Causal activity model. Organism: Danio rerio.

1. activity of hdac4 [mutant phenotype: PMID 29633426]
   is causally upstream of or within pronephros morphogenesis [mutant phenotype: PMID 29633426]
2. activity of hdac5 [mutant phenotype: PMID 29633426]
   is causally upstream of or within pronephros morphogenesis [mutant phenotype: PMID 29633426]
3. activity of camk2g1 [mutant phenotype: PMID 29633426]
   is causally upstream of or within pronephros morphogenesis [mutant phenotype: PMID 29633426]
Other statements:
- camk2g1
- molecular_function
- pronephros morphogenesis

Gene products: camk2g1, hdac4, hdac5

Model: ZDB-PUB-180418-5 pronephros morphogenesis